MNXR136422: UAGAAT_HP

Reaction: UDP-N-acetyl-alpha-D-glucosamine (MNXM1104529) + (3R)-3-Hydroxypalmitoyl-[acyl-carrier protein] (MNXM733097) = UDP-3-O--3-hydroxypalmetoyl-N-acetylglucosamine (MNXM13216) + ACP (MNXM740696)
Not balanced or not checked.
Compounds:
- UDP-N-acetyl-alpha-D-glucosamine (MNXM1104529; chebi:57705), C17H25N3O17P2, charge -2, SMILES CC(=O)N[C@H]1[C@@H](OP(=O)([O-])OP(=O)([O-])OC[C@H]2O[C@@H](N3C=CC(=O)NC3=O)[C@H](O)[C@@H]2O)O[C@H](CO)[C@@H](O)[C@@H]1O
- (3R)-3-Hydroxypalmitoyl-[acyl-carrier protein] (MNXM733097; keggC:C04633), C16H31O2S*, charge 0, SMILES [*]SC(=O)C[C@H](O)CCCCCCCCCCCCC
- UDP-3-O--3-hydroxypalmetoyl-N-acetylglucosamine (MNXM13216; seedM:cpd16103)
- ACP (MNXM740696; seedM:cpd11493)

The same reaction in each source database:
- ModelSEED rxn10988 (UAGAAT_HP; UDP-N-acetylglucosamineacyltransferase): UDP-N-acetylglucosamine + R-3-hydroxypalmitoyl-acyl-carrierprotein- = ACP + UDP-3-O--3-hydroxypalmetoyl-N-acetylglucosamine
